Caption: A change in plasma glucose concentration from 2.8 mM to 16.8 mM was applied as an input to the model. Net GLUT1-dependent glucose uptake was calculated as the difference between inwards and outwards rates, and . Net GLUT2-dependent uptake was calculated analogously. Phosphorylated glucose concentration includes also the concentration of its derivates in the pathway that are not explicitly modeled. Black lines refer to the behavior of healthy β-cells, gray lines represent behavior of β-cells from T2D donors.
Paper: Computational Modeling of Glucose Transport in Pancreatic β-Cells Identifies Metabolic Thresholds and Therapeutic Targets in Diabetes. Camilla Luni, et al. PLoS One. 2012;7(12):e53130. PMC3531366, F1
Pathway figure: Computational Modeling of Glucose Transport in Pancreatic Beta-Cells Identifies Metabolic Thresholds and Therapeutic Targets in Diabetes
